Selected signal networks induced by Dectin-1 and Dectin-2
Systems Level Dissection of Candida Recognition by Dectins: A Matter of Fungal Morphology and Site of Infection. Lisa Rizzetto, et al. Pathogens. 2015 Sep;4(3):639-661. PMC4584279, F3

Schematic representation of selected signal networks induced by Dectin-1 and Dectin-2. Dectin-1 and Dectin-2 induce intracellular signaling via tyrosine (Y)-based activation motifs (immunoreceptor tyrosine-based activation motifs or ITAMs) which recruit and activate Syk-kinase either directly, or indirectly through the FcγR adaptor chain. Signaling through protein-kinase C (PKC) δ activates the Card9-Bcl10-Malt1 complex and induces gene transcription and the production of various inflammatory mediators. Dectin-1 can signal via the Raf-1 kinase pathway which modulates other signaling pathways, including those induced by the Toll-like receptors (TLR) and the Dectin-1/Syk pathway. Dectins can also collaborate with TLRs, to synergistically induce or repress various cytokines and chemokines and to mediate fungal phagocytosis (not shown). Dectins-mediated recognition of C. albicans yeasts or hyphae drives their uptake and killing by phagocytes, and directs the development of protective Th1/Th17 responses. Induction of IL-12 drives IFN-γ production by Th1 cells, which is critically required for the activation of phagocytes. Signals inducing IL-10 production lead to Treg differentiation. On the other hand, induction of IL-1β, IL-6, and IL-23 promotes Th17 differentiation, which drives the production of IL-17 and IL-22.

Text mining of the figure suggests these Homo sapiens genes: SYK, PC, RAF1, PLCG2, CARD9, BCL10, GRB2, CA1, RELB, EGR2, MT-CO2, EGR3, CCL20
Text mining of the figure suggests these Mus musculus genes: Syk, pc, pk, Raf1, Plcg2, Card9, Bcl10, Grb2, ras, Relb, Egr2, mt-Co2, Egr3, Ccl20
